EPAS1/ARNT
Signalling relations curated in SPIKE. Organism: Homo sapiens.

Complex with members: EPAS1, ARNT
Downstream: EPAS1/ARNT regulates (effect not stated) TERT by transcription regulation [Lou 2007, PMID 17699105]
Downstream: EPAS1/ARNT regulates (effect not stated) ADORA2A by transcription regulation [Ahmad 2009, PMID 19541651]
Downstream: EPAS1/ARNT regulates (effect not stated) EPO by transcription regulation [Tian 1997, PMID 9000051]
Downstream: EPAS1/ARNT regulates (effect not stated) BHLHE40 by transcription regulation [Holmquist-Mengelbier 2006, PMID 17097563]